UTF1 (undifferentiated embryonic cell transcription factor 1)
Homo sapiens, CollecTRI

Content: signed transcription factor to target gene interactions collected from curated and text-mined resources

Targets with no sign in the literature, counted as activated by default (5):
- CA9 (carbonic anhydrase 9): ExTRI; PMID 20715181
- FBXO15 (F-box protein 15): ExTRI; PMID 15557334
- TCF3 (transcription factor 3): ExTRI; PMID 9524124
- CDKN1B (cyclin dependent kinase inhibitor 1B): ExTRI, NTNU curated, TRRUST; PMID 23536577
- UTF1 (undifferentiated embryonic cell transcription factor 1): ExTRI; PMID 23536577
